Pentaerythritol tetranitrate (JAN)
KEGG drug D01721
Also called: Pentaerithrityl tetranitrate (INN); Pentritol tempules (TN)

[Properties]
* Formula: C5H8N4O12
* Exact mass: 316.0139
* Mol weight: 316.14

[Efficacy]
* Vasodilator

[Class]
* Cardiovascular agent
* DG01657  Nitrovasodilator
* Gastrointestinal agent
* DG01770  Laxative

[Classification]
* Anatomical Therapeutic Chemical (ATC) classification > A ALIMENTARY TRACT AND METABOLISM > A06 DRUGS FOR CONSTIPATION > A06A DRUGS FOR CONSTIPATION > A06AD Osmotically acting laxatives > A06AD14 Pentaerithrityl
* Anatomical Therapeutic Chemical (ATC) classification > C CARDIOVASCULAR SYSTEM > C01 CARDIAC THERAPY > C01D VASODILATORS USED IN CARDIAC DISEASES > C01DA Organic nitrates > C01DA05 Pentaerithrityl tetranitrate
* Drug groups > Cardiovascular agent > DG01657  Nitrovasodilator
* Drug groups > Gastrointestinal agent > DG01770  Laxative

[Comment]
* Organic nitrate
* ATC code: A06AD14 C01DA05

[Cross-references]
* CAS: 78-11-5
* PubChem: 7848784
* LigandBox: D01721
* NIKKAJI: J1.951H
